RHEA:57124: 2-oxoglutaramate = 2-hydroxy-5-oxoproline

Left side:
- 2-oxoglutaramate: CHEBI:16769; formula C5H6NO4, charge -1; SMILES NC(=O)CCC(=O)C(=O)[O-]
Right side:
- 2-hydroxy-5-oxoproline [2-hydroxy-5-oxoprolinate]: CHEBI:141483; formula C5H6NO4, charge -1; SMILES O=C1CCC(O)(C(=O)[O-])N1
Reaction SMILES (left to right): NC(=O)CCC(=O)C(=O)[O-]>>O=C1CCC(O)(C(=O)[O-])N1
Status: approved, chemically balanced.
Cross-references: MetaCyc RXN-15651
Comment: This reaction can occur spontaneously. In solution, 2-oxoglutaramate is in equilibrium with a cyclic form (2-hydroxy-5-oxoproline).

Literature: PMID:5114531, PMID:26259930, PMID:19596042
